Pathway figure: Main mechanisms of ferroptosis
Paper: Ferroptosis: Final destination for cancer?. Zeng Ye, et al. Cell Prolif. 2020 Mar;53(3):e12761. PMC7106955, F1
Automatic matches of the figure's words to Homo sapiens gene names (unchecked): TFRC, SLC3A2, NCOA4, GPX4, ADA

Caption: Main mechanisms of ferroptosis. TFRC‐mediated endocytosis promotes the uptake of transferrin. Ferritin can be degraded by autophagy through ferritinophagy. The LOXs, NOXs and increased labile iron result in lipid peroxide. Cysteine can be generated from uptake of cystine via system Xc‐ or transsulphuration pathway. GPx4 catalyses reduction reaction at the cost of GSH. CoQ10H2/α‐TOH traps lipid peroxyl radicals and FSP1 catalyses the regeneration of CoQ10
